# Transcription factor NF-E2 45 kDa subunit (gene NFE2, UniProt Q5EAD3, BMDBP01470)

Organism: Bos taurus
Type: enzyme
General function: Involved in protein dimerization activity
Specific function: Component of the NF-E2 complex essential for regulating erythroid and megakaryocytic maturation and differentiation. Binds to the hypersensitive site 2 (HS2) of the beta-globin control region (LCR). This subunit (NFE2) recognizes the TCAT/C sequence of the AP-1-like core palindrome present in a number of erythroid and megakaryocytic gene promoters. Requires MAFK or other small MAF proteins for binding to the NF-E2 motif. May play a role in all aspects of hemoglobin production from globin and heme synthesis to procurement of iron (By similarity).

## Associated metabolites
Iron; Heme